uncyclized xanthommatin (cpd45652) in ModelSEED biochemistry

formula C20H18N4O8, charge 0, mass 442.384; SMILES Nc1c(C(=O)C[C@H]([NH3+])C(=O)[O-])c2nc3c(C(=O)C[C@H]([NH3+])C(=O)[O-])cccc3oc-2cc1=O; InChIKey NUMPPXZLCVGTEA-IUCAKERBSA-N

MetaCyc CPD-24273

Formed in:
- 3 H2O2 + 2 3-Hydroxykynurenine => 6 H2O + uncyclized xanthommatin (rxn58312)
Consumed in:
- Acceptor + uncyclized xanthommatin <=> NH3 + 2 H+ + Xanthommatin + Donor-H2 (rxn59656)